GDP-Man:Man1GlcNAc2-PP-dolichol alpha-1,3-mannosyltransferase
Rhea reaction RHEA:29515

Enzyme classification: EC 2.4.1.132, GDP-Man:Man1GlcNAc2-PP-dolichol alpha-1,3-mannosyltransferase
Equation: a beta-D-Man-(1->4)-beta-D-GlcNAc-(1->4)-alpha-D-GlcNAc-diphospho-di-trans,poly-cis-dolichol + GDP-alpha-D-mannose = an alpha-D-Man-(1->3)-beta-D-Man-(1->4)-beta-D-GlcNAc-(1->4)-alpha-D-GlcNAc-diphospho-di-trans,poly-cis-dolichol + GDP + H(+)
Left side:
- a beta-D-Man-(1->4)-beta-D-GlcNAc-(1->4)-alpha-D-GlcNAc-diphospho-di-trans,poly-cis-dolichol: POLYMER:19511; formula C42H72N2O22P2(C5H8)n-1, charge (-2)(0)n-1; polymer of CHEBI:58472
- GDP-alpha-D-mannose [GDP-α-D-mannose(2−)]: CHEBI:57527; formula C16H23N5O16P2, charge -2; SMILES Nc1nc2c(ncn2[C@@H]2O[C@H](COP(=O)([O-])OP(=O)([O-])O[C@H]3O[C@H](CO)[C@@H](O)[C@H](O)[C@@H]3O)[C@@H](O)[C@H]2O)c(=O)[nH]1
Right side:
- an alpha-D-Man-(1->3)-beta-D-Man-(1->4)-beta-D-GlcNAc-(1->4)-alpha-D-GlcNAc-diphospho-di-trans,poly-cis-dolichol: POLYMER:19513; formula C48H82N2O27P2(C5H8)n-1, charge (-2)(0)n-1; polymer of CHEBI:132510
- GDP [GDP(3−)]: CHEBI:58189; formula C10H12N5O11P2, charge -3; SMILES Nc1nc2c(ncn2[C@@H]2O[C@H](COP(=O)([O-])OP(=O)([O-])[O-])[C@@H](O)[C@H]2O)c(=O)[nH]1
- H(+) [hydron]: CHEBI:15378; formula H, charge 1; SMILES [H+]
Status: approved, chemically balanced.
Gene Ontology function: GO:0004378 GDP-Man:Man(1)GlcNAc(2)-PP-Dol alpha-1,3-mannosyltransferase activity
Cross-references: MetaCyc RXN-5462; KEGG R05002; KEGG R05973

Enzymes curated in Swiss-Prot (13 proteins, 13 organisms):
- Homo sapiens (Human): ALG2, Alpha-1,3/1,6-mannosyltransferase ALG2 (Q9H553; physiological direction left-to-right; experimental; PMID:12684507, PMID:35136180)
- Saccharomyces cerevisiae (strain ATCC 204508 / S288c) (Baker's yeast): ALG2, Alpha-1,3/1,6-mannosyltransferase ALG2 (P43636; physiological direction left-to-right; experimental; PMID:16878994, PMID:35136180)
- Candida albicans (strain SC5314 / ATCC MYA-2876) (Yeast): ALG2, Alpha-1,3/1,6-mannosyltransferase ALG2 (Q59LF2; physiological direction left-to-right; by similarity)
- Candida glabrata (strain ATCC 2001 / BCRC 20586 / JCM 3761 / NBRC 0622 / NRRL Y-65 / CBS 138) (Yeast) (Nakaseomyces glabratus): ALG2, Alpha-1,3/1,6-mannosyltransferase ALG2 (Q6FJJ9; physiological direction left-to-right; by similarity)
- Debaryomyces hansenii (strain ATCC 36239 / CBS 767 / BCRC 21394 / JCM 1990 / NBRC 0083 / IGC 2968) (Yeast) (Torulaspora hansenii): ALG2, Alpha-1,3/1,6-mannosyltransferase ALG2 (Q6BVA4; physiological direction left-to-right; by similarity)
- Dictyostelium discoideum (Social amoeba): alg2, Alpha-1,3/1,6-mannosyltransferase ALG2 (Q7KWM5; physiological direction left-to-right; by similarity)
- Eremothecium gossypii (strain ATCC 10895 / CBS 109.51 / FGSC 9923 / NRRL Y-1056) (Yeast) (Ashbya gossypii): ALG2, Alpha-1,3/1,6-mannosyltransferase ALG2 (Q755C1; physiological direction left-to-right; by similarity)
- Kluyveromyces lactis (strain ATCC 8585 / CBS 2359 / DSM 70799 / NBRC 1267 / NRRL Y-1140 / WM37) (Yeast) (Candida sphaerica): ALG2, Alpha-1,3/1,6-mannosyltransferase ALG2 (Q6CWQ0; physiological direction left-to-right; by similarity)
- Mus musculus (Mouse): Alg2, Alpha-1,3/1,6-mannosyltransferase ALG2 (Q9DBE8; physiological direction left-to-right; by similarity)
- Neurospora crassa (strain ATCC 24698 / 74-OR23-1A / CBS 708.71 / DSM 1257 / FGSC 987): alg-2, Alpha-1,3/1,6-mannosyltransferase alg-2 (Q8X0H8; physiological direction left-to-right; by similarity)
- Rhizomucor pusillus: ALG2, Alpha-1,3/1,6-mannosyltransferase ALG2 (O94738; physiological direction left-to-right; by similarity)
- Schizosaccharomyces pombe (strain 972 / ATCC 24843) (Fission yeast): alg2, Alpha-1,3/1,6-mannosyltransferase alg2 (Q96WW6; physiological direction left-to-right; by similarity)
- Yarrowia lipolytica (strain CLIB 122 / E 150) (Yeast) (Candida lipolytica): ALG2, Alpha-1,3/1,6-mannosyltransferase ALG2 (Q6C3V7; physiological direction left-to-right; by similarity)

Literature: PMID:16878994, PMID:19282279, PMID:35136180
